Ankrah2021 - Genome scale metabolic model of Drosophila gut microbe Acetobacter pomorum (BioModels MODEL2002040003): Cell Envelope Biosynthesis
Organism: Acetobacter pomorum
1 reaction and 1 gene.

1. D-alanine-D-alanine ligase (reversible), EC 6.3.2.4
   2 D-Alanine + ATP <=> ADP + D-Alanyl-D-alanine + H+ + Phosphate  (cytoplasm)
   Genes: ApDm4_1115